# GalR/GalS regulon

Organism: Klebsiella pneumoniae subsp. pneumoniae MGH 78578
Source: RegPrecise 3
Regulator type: Transcription factor
Regulation mode: repressor (activator)
Size: 17 genes in 7 operons
Method: comparative genomics reconstruction; positions are relative to the first gene's start codon

Regulated operons:
- galS. Site: GGATGTAAACGTTTCCAGCC at -127 (score 5.2). Genes: galS (KPN_02589): galactose operon repressor galS.
- galP. Sites: AAATGAAAGCGATTACATAG at -285 (score 4.7); TTGTGGAAACGATTACACAG at -102 (score 5.6). Genes: galP (KPN_03376): galactose transporter.
- mglB-mglA-mglC. Site: GGATGTAACCGCTTTCAATT at -256 (score 5.4). Genes: mglB (KPN_02588): beta-methylgalactoside ABC transporter, periplasmic binding protein; mglA (KPN_02587): beta-methylgalactoside ABC transporter, ATP-binding protein; mglC (KPN_02586): beta-methylgalactoside ABC transporter, inner membrane component.
- ytfQ-ytfR-ytfT-yjfF. Sites: TTATGTAACCGTTTTCATTG at -283 (score 5.8); ATGTGGAAGCGCTTACTTCT at -42 (score 4.2). Genes: ytfQ (KPN_04622): periplasmic binding protein/LacI transcriptional regulator; ytfR (KPN_04623): putative sugar transport protein (ABC superfamily, atp_bind); ytfT (KPN_04624): putative sugar transport protein (ABC superfamily, membrane); yjfF (KPN_04625): inner membrane ABC transporter permease protein.
- galR. Site: GTATGTAAACGCTTACCCTA at -33 (score 5.5). Genes: galR (KPN_03246): galactose operon repressor galR.
- ECA1400-ECA1399-ECA1398. Sites: TTTTGTAATCGATTACTTTT at -66 (score 5.1); TTTTGTAATCGATTACTTTT at -35 (score 5.1). Genes: ECA1400 (KPN_00538): putative nucleoside H+ symporter; ECA1399 (KPN_00539): putative xylose isomerase-like TIM barrel; ECA1398 (KPN_00540): putative NADH-dependent dehydrogenase.
- galE-galT-galK-galM. Sites: CAGTGGAGACGGTTACACTT at -252 (score 4.9); AAGTGTAAACGATTCCACTA at -96 (score 6.4). Genes: galE (KPN_00773): UDP-galactose-4-epimerase; galT (KPN_00772): galactose-1-phosphate uridylyltransferase; galK (KPN_00771): galactokinase; galM (KPN_00770): galactose-1-epimerase (mutarotase).

Biological process: Galactose utilization
Effector: Galactose
Regulator family: LacI
Regulator locus tag: KPN_03246, KPN_02589
Regulog: GalR/GalS - Enterobacteriales
